# mmu-miR-501-3p

Organism: Mus musculus
Source: miRTarBase
Content: experimentally tested microRNA to target interactions; genes are those of the organism named

Weak evidence from HITS-CLIP, PMID 19536157 (1):
Ube2v2

Weak evidence from HITS-CLIP, PMID 21258322 (6):
Rccd1, Sin3a, Tmc7, Cmtm7, Wtap, Midn

Weak evidence from HITS-CLIP, PMID 23142080 (1):
- Rdh1 (retinol dehydrogenase 1 (all trans))

Weak evidence from HITS-CLIP, PMID 25083871 (6):
- Aak1 (AP2 associated kinase 1)
- Atosb (atos homolog B)
- Bcl2l11 (BCL2 like 11)
- Mtx3 (metaxin 3)
- Slc39a14 (solute carrier family 39 (zinc transporter), member 14)
- Txlnb (taxilin beta)
